Tryptophan metabolism in Plasmodium falciparum 3D7
Subsystem of iAM_Pf480, a genome-scale metabolic model of Plasmodium falciparum 3D7. It holds 1 reaction and 1 gene.
The model file names no subsystems; reactions are grouped by the subsystem or pathway that their identifiers have in BiGG, VMH, KEGG or MetaCyc, so a group may be only a fragment of its pathway.

1. Tryptophan transaminase (TRPTA), EC 2.6.1.27
   2-Oxoglutarate + L-Tryptophan <=> L-Glutamate + Indolepyruvate  (cytosol)
   Genes: AspAT